Regulon: T-box(Asp) regulon
Species: Clostridium botulinum A str. ATCC 3502
Database: RegPrecise 3
Biological process: Amino acid metabolism
Effector: Asp-tRNA
Regulator family: RF00230
Regulog: T-box(Asp) - Clostridiaceae
Regulator type: RNA regulatory element
Size: 1 genes in 1 operons
Method: comparative genomics reconstruction; positions are relative to the first gene's start codon

Regulated operons:
Operon aspS3
  Element: ATTAAAATCTTTGAT... at -387 (score 110.3)
  aspS3 (CBO1019): Aspartyl-tRNA synthetase (EC 6.1.1.12)
